Enzyme: UBE2I
Organism: Homo sapiens
Modification: sumoylation
Protein name: SUMO-conjugating enzyme UBC9

Substrates and sites (the sources may list a subunit or partner of the modifying enzyme):
1. ARNT: Lys245 [HPRD; PMID 12354770]
2. BMAL1: Lys259 [HPRD; PMID 18644859]
3. CEBPA: Lys161 [SIGNOR; PMID 12511558]
4. DAXX: Lys630 [HPRD; PMID 12150977]; Lys631 [HPRD; PMID 12150977]
5. FOS: Lys265 [SIGNOR; PMID 16055711]
6. FOXL2: Lys25 [SIGNOR; PMID 19744555]
7. HDAC1: Lys444 [HPRD; PMID 11960997]
8. HSF2: Lys82 [HPRD; PMID 11278381]; Lys139 [HPRD; PMID 11278381]; Lys151 [HPRD; PMID 11278381]
9. IRF7: Lys452 [SIGNOR; PMID 22951831]
10. JUN: Lys226 [SIGNOR; PMID 16055711]; Lys254 [SIGNOR; PMID 16055711]
11. MBD4: Lys137 [SIGNOR; PMID 31476572]; Lys215 [SIGNOR; PMID 31476572]; Lys377 [SIGNOR; PMID 31476572]
12. PLAG1: Lys244 [SIGNOR; PMID 15208321]; Lys263 [SIGNOR; PMID 15208321]
13. SMAD4: Lys113 [HPRD, SIGNOR; PMID 12621041]; Lys159 [HPRD, SIGNOR; PMID 12621041]
14. SP3: Lys52 [HPRD; PMID 12419227]
15. TFAP2B: Lys21 [HPRD; PMID 12072434]
16. TFAP2C: Lys10 [HPRD; PMID 12072434]
17. UBE2I: Lys14 [HPRD; PMID 18691969]
18. ZHX1: Lys159 [SIGNOR; PMID 23686912]; Lys454 [SIGNOR; PMID 23686912]; Lys626 [SIGNOR; PMID 23686912]